EC 2.1.1.184: 23S rRNA (adenine(2085)-N(6))-dimethyltransferase

Reaction catalysed:
- adenosine(2085) in 23S rRNA + 2 S-adenosyl-L-methionine = N(6)-dimethyladenosine(2085) in 23S rRNA + 2 S-adenosyl-L-homocysteine + 2 H(+)
Comments:
- ErmC is a methyltransferase that confers resistance to the macrolide-lincosamide-streptogramin B group of antibiotics by catalyzing the methylation of 23S rRNA at adenine(2085).
- Formerly EC 2.1.1.48.
Class: Transferases (EC 2.-.-.-) > Transferring one-carbon groups (EC 2.1.-.-) > Methyltransferases (EC 2.1.1.-)
Rhea reactions: adenosine(2085) in 23S rRNA + 2 S-adenosyl-L-methionine = N(6)-dimethyladenosine(2085) in 23S rRNA + 2 S-adenosyl-L-homocysteine + 2 H(+) (RHEA:42784)

Swiss-Prot proteins (18 in 15 organisms):
- Bacillus subtilis: ermC' (P13956)
- Clostridium perfringens: ermBP (P0A4D6)
- Enterococcus faecalis (Streptococcus faecalis): ermBP (P0A4D5)
- Enterococcus faecalis (strain ATCC 700802 / V583): ermB (P20173)
- Escherichia coli: ermBC (P10738)
- Limosilactobacillus reuteri (Lactobacillus reuteri): ermGT (Q00014)
- Saccharopolyspora erythraea (strain ATCC 11635 / DSM 40517 / JCM 4748 / NBRC 13426 / NCIMB 8594 / NRRL 2338): ermE (P07287)
- Staphylococcus aureus: ermA (P0A0H3), ermC (P02979), ermC (P13957), ermC (P13978)
- Staphylococcus aureus (strain MRSA252): ermA1 (Q6GKQ0)
- Staphylococcus aureus (strain Mu50 / ATCC 700699): ermA1 (P0A0H1)
- Staphylococcus aureus (strain N315): ermA1 (P0A0H2)
- Staphylococcus epidermidis: ermM (P06572)
- Streptococcus pneumoniae: erm (P21236)
- Streptococcus sanguinis: P06573
- Streptomyces fradiae (Streptomyces roseoflavus): ermSF (P45439)
